Transcription factor: SOX10 (SRY-box transcription factor 10)
Species: Homo sapiens
Database: OmniPath curated transcription factor targets

Targets, with the resources that list them (14):
- COL11A2 (collagen type XI alpha 2 chain): CollecTRI, DoRothEA, HOCOMOCO, TRRUST; PMID 12783851
- EDNRB (endothelin receptor type B): CollecTRI, DoRothEA, DoRothEA-A, ExTRI, GEREDB, PAZAR, TFactS, TFe, TRRUST; PMID 16412618, 16623715, 16921166
- GJB1 (gap junction protein beta 1): CollecTRI, DoRothEA, ExTRI, HOCOMOCO, TFactS, TFe, TRRUST; PMID 11734543, 15470753, 16494873, 16822525, 21918739
- GJC2 (gap junction protein gamma 2): CollecTRI, DoRothEA, ExTRI, GEREDB, HOCOMOCO, NTNU.Curated, TFactS, TFe, TRRUST; PMID 16822525, 20695017
- MBP (myelin basic protein): CollecTRI, DoRothEA, ExTRI, TFe, TRRUST; PMID 11734543, 12643284, 15523643, 18160645, 23874858
- MIA (MIA SH3 domain containing): CollecTRI, DoRothEA, ExTRI, TRRUST; PMID 12783851, 24608986
- MITF (melanocyte inducing transcription factor): CollecTRI, DoRothEA, DoRothEA-A, ExTRI, NTNU.Curated, PAZAR, ReMap, TFactS, TFe, TRRUST; PMID 10938265, 10942418, 10973953, 10982026, 15760336, 16494873, 16921166, 19026785
- MPZ (myelin protein zero): CollecTRI, DoRothEA, ExTRI, GEREDB, TFactS, TFe, TRRUST; PMID 10931919, 14523991, 16373334, 18634568, 19487693, 21179557, 23874858
- NES (nestin): CollecTRI, DoRothEA, ExTRI, GEREDB, NTNU.Curated, TRRUST; PMID 18923447, 19845757
- PMP22 (peripheral myelin protein 22): CollecTRI, DoRothEA, ExTRI, TRRUST; PMID 11734543, 21411665
- PTN (pleiotrophin): CollecTRI, DoRothEA, HTRI, HTRIdb; PMID 18786246
- RET (ret proto-oncogene): CollecTRI, DoRothEA, DoRothEA-A, ExTRI, PAZAR, TFactS, TFe, TRRUST; PMID 11032856, 14523991, 19853745, 20977903, 21677782
- SOD3 (superoxide dismutase 3): CollecTRI, DoRothEA, HTRI, HTRIdb; PMID 18786246
- SOX10 (SRY-box transcription factor 10): CollecTRI, DoRothEA, ExTRI, HTRI, HTRIdb; PMID 10931919, 10938265, 16330480, 16586440, 18703590, 18786246, 23684581
